Pathway figure: Transfer RNA-derived fragment target genes in the Kyoto Encyclopedia of Genes and Genomes AMPK pathway map generated using DAVID software
Paper: Expression analysis of transfer RNA-derived fragments in the blood of patients with moyamoya disease: A preliminary study. Chengjun Wang, et al. Mol Med Rep. 2019 May;19(5):3564-3574. PMC6472122, Figure 5
Possible Homo sapiens genes, matched automatically to the figure's text: F2, HNF4A, BID, FAS, CD36, IGF1, TSC2, INS, INSR, PDK1, PDK2, RHEB, TSC1, MTOR, CFTR

Caption: Transfer RNA-derived fragment target genes in the Kyoto Encyclopedia of Genes and Genomes AMPK pathway map generated using DAVID software. Target genes are highlighted in yellow. AMPK, AMP-activated protein kinase.
